Reaction: 3-demethylubiquinol-8 = 2-methoxy-5-methyl-6-all-trans-octaprenyl-1,4-benzoquinone + O2
Not balanced or not checked.
Compounds:
- 3-demethylubiquinol-8 (MNXM1363938; chebi:61705), C48H74O4, charge 0, SMILES COC1=C(O)C(C/C=C(\C)CC/C=C(\C)CC/C=C(\C)CC/C=C(\C)CC/C=C(\C)CC/C=C(\C)CC/C=C(\C)CCC=C(C)C)=C(C)C(O)=C1O
- 2-methoxy-5-methyl-6-all-trans-octaprenyl-1,4-benzoquinone (MNXM1372536; chebi:28636), C48H72O3, charge 0, SMILES COC1=CC(=O)C(C)=C(C/C=C(\C)CC/C=C(\C)CC/C=C(\C)CC/C=C(\C)CC/C=C(\C)CC/C=C(\C)CC/C=C(\C)CCC=C(C)C)C1=O
- O2 (MNXM735438; chebi:15379), O2, charge 0, SMILES O=O

The same reaction in each source database:
- ModelSEED: O2 + 2-Octaprenyl-3-methyl-6-methoxy-1,4-benzoquinone = 2-Octaprenyl-3-methyl-5-hydroxy-6-methoxy-1,4-benzoquinone

Names: 2-octaprenyl-3-methyl-6-methoxy-1,4-benzoquinol hydroxylase; OCTAPRENYL-METHYL-METHOXY-BENZOQ-OH-RXN

Source identifiers: ModelSEED rxn12226
MetaNetX MNXR136821
